2-tetradec-7-enoyl-sn-glycerol 3-phosphate (cpd15362) in ModelSEED biochemistry

formula C17H32O7P, charge -1, mass 379.0

BiGG 2tdec7eg3p

Formed in:
- 2-tetradec-7-enoyl-sn-glycerol 3-phosphate [outside] <=> 2-tetradec-7-enoyl-sn-glycerol 3-phosphate [inside] (rxn07934)
- H2O + 1,2-ditetradec-7-enoyl-sn-glycerol 3-phosphate <=> H+ + tetradecenoate + 2-tetradec-7-enoyl-sn-glycerol 3-phosphate (rxn09125, EC 3.1.1.32)
Consumed in:
- H2O + 2-tetradec-7-enoyl-sn-glycerol 3-phosphate <=> 2 H+ + Glycerol-3-phosphate + tetradecenoate (rxn08819, EC 3.1.1.5)